# L20_leader regulon

Organism: Thermotoga petrophila RKU-1
Source: RegPrecise 3
Regulator type: RNA regulatory element
Size: 3 genes in 1 operons
Method: comparative genomics reconstruction; positions are relative to the first gene's start codon

Regulated operons:
- infC-rpmI-rplT. Element: AAAAAGCAAGTGGAG... at -197 (score 44.1). Genes: infC (Tpet_1203): Translation initiation factor 3; rpmI (Tpet_1202): LSU ribosomal protein L35p; rplT (Tpet_1201): LSU ribosomal protein L20p.

Biological process: Ribosome biogenesis
Regulator family: RF00558
Regulog: L20_leader - Thermotogales
